A drug

Properties
Formula: C16H13ClN2O
Exact mass: 284.0716
Mol weight: 284.74

Efficacy
Appetite suppressant

Targets
SLC6A2 (NAT1)
SLC6A3 (DAT1)
SLC6A4 (HTT)

Pathways of the targets
Synaptic vesicle cycle (hsa04721)
Serotonergic synapse (hsa04726)
Dopaminergic synapse (hsa04728)

Class
Gastrointestinal agent
DG01705  Anoretic

The drug described above: Mazindol (JAN/USP/INN)
KEGG drug D00367
Also called: Sanorex (TN)

Classification
Anatomical Therapeutic Chemical (ATC) classification > A ALIMENTARY TRACT AND METABOLISM > A08 ANTIOBESITY PREPARATIONS, EXCL. DIET PRODUCTS > A08A ANTIOBESITY PREPARATIONS, EXCL. DIET PRODUCTS > A08AA Centrally acting antiobesity products > A08AA05 Mazindol
Therapeutic category of drugs in Japan > 1  Agents affecting nervous system and sensory organs > 11  Agents affecting central nervous system > 119  Miscellaneous > 1190  Miscellaneous
Drug groups > Gastrointestinal agent > DG01705  Anoretic
Target-based classification of drugs > Transporters > Solute carrier family > SLC6 > SLC6A2 (NAT1)
Target-based classification of drugs > Transporters > Solute carrier family > SLC6 > SLC6A3 (DAT1)
Target-based classification of drugs > Transporters > Solute carrier family > SLC6 > SLC6A4 (HTT)
Narcotics and psychotropics in Japan [br08308.html] > Psychotropics by Cabinet order Article 3 (78 substances)

Comment
Therapeutic category: 1190
ATC code: A08AA05
Product: D00367<JP>

Cross-references
CAS: 22232-71-9
PubChem: 7847433
ChEBI: 6702
LigandBox: D00367
J-GLOBAL: J11.418I
